(Glc)3 (GlcA)1
KEGG glycan G07914

Properties:
  Mass: 680.6
  Composition: (Glc)3 (GlcA)1

Cross-references:
  CCSD
  GlyTouCan: G68013PT
  JCGGDB: JCGG-STR013572
